RHEA:18553: meso-tartrate dehydrogenase

Enzyme classification: EC 1.3.1.7, meso-tartrate dehydrogenase
Equation: (2R,3S)-tartrate + NAD(+) = dihydroxyfumarate + NADH + H(+)
Left side:
- (2R,3S)-tartrate [meso-tartrate(2−)]: CHEBI:30928; formula C4H4O6, charge -2; SMILES O=C([O-])[C@@H](O)[C@@H](O)C(=O)[O-]
- NAD(+) [NAD(1−)]: CHEBI:57540; formula C21H26N7O14P2, charge -1; SMILES NC(=O)c1ccc[n+]([C@@H]2O[C@H](COP(=O)([O-])OP(=O)([O-])OC[C@H]3O[C@@H](n4cnc5c(N)ncnc54)[C@H](O)[C@@H]3O)[C@@H](O)[C@H]2O)c1
Right side:
- dihydroxyfumarate [dihydroxyfumarate(2−)]: CHEBI:17795; formula C4H2O6, charge -2; SMILES O=C([O-])/C(O)=C(\O)C(=O)[O-]
- NADH [NADH(2−)]: CHEBI:57945; formula C21H27N7O14P2, charge -2; SMILES NC(=O)C1=CN([C@@H]2O[C@H](COP(=O)([O-])OP(=O)([O-])OC[C@H]3O[C@@H](n4cnc5c(N)ncnc54)[C@H](O)[C@@H]3O)[C@@H](O)[C@H]2O)C=CC1
- H(+) [hydron]: CHEBI:15378; formula H, charge 1; SMILES [H+]
Reaction SMILES (left to right): O=C([O-])[C@@H](O)[C@@H](O)C(=O)[O-].NC(=O)C1=CC=C[N+]([C@@H]2O[C@H](COP(=O)([O-])OP(=O)([O-])OC[C@H]3O[C@@H](N4C=NC5=C4N=CN=C5N)[C@H](O)[C@@H]3O)[C@@H](O)[C@H]2O)=C1>>O=C([O-])/C(O)=C(\O)C(=O)[O-].NC(=O)C1=CN([C@@H]2O[C@H](COP(=O)([O-])OP(=O)([O-])OC[C@H]3O[C@@H](N4C=NC5=C4N=CN=C5N)[C@H](O)[C@@H]3O)[C@@H](O)[C@H]2O)C=CC1.[H+]
Status: approved, chemically balanced.
Gene Ontology function: GO:0050092 meso-tartrate dehydrogenase activity
Cross-references: MetaCyc MESO-TARTRATE-DEHYDROGENASE-RXN; KEGG R02544
Comment: Published in: Kohn, L.D. and Jakoby, W.B. L- and mesotartaric acid dehydrogenase (crystalline). Methods Enzymol. 9 (1966) 236–240.
